A KEGG ortholog group

Reactions catalysed:
* (3S,4R)-Tetrahydrodaidzein <=> Equol (R13057)

Pathways:
* Degradation of flavonoids (map00946)
* Metabolic pathways (map01100)

Modules:
* Equol biosynthesis, daidzein => equol (M00966)

Name of this ortholog: tetrahydrodaidzein reductase
KEGG ortholog K26071
Symbol: thdr

Cross-references:
* COG: COG1053

References:
* Shimada Y et al. Identification of two novel reductases involved in equol biosynthesis in Lactococcus strain 20-92. J Mol Microbiol Biotechnol 21:160-72 (2011) doi:10.1159/000335049
* Kawada Y et al. The production of S-equol from daidzein is associated with a cluster of three genes in Eggerthella sp. YY7918. Biosci Microbiota Food Health 35:113-21 (2016) doi:10.12938/bmfh.2015-023
